ET-1 signaling in OPCs
Intrinsic and extrinsic regulators of oligodendrocyte progenitor proliferation and differentiation. Katrina L. Adams, et al. Semin Cell Dev Biol. ;116:16-24. PMC9302595, F1

(A) Schematic describing inter-cellular ET-1 signaling in the early postnatal mouse subventricular zone (SVZ) and subcortical white matter (SCWM). Radial glial cells (RGC) in the SVZ secrete ET-1 which binds to Ednrb receptors on OPCs to promote their proliferation. Astrocytes in the SCWM secrete ET-1 which binds to Ednrb receptors on OPCs to block their differentiation. LV = lateral ventricle. (B) Schematic describing inter-cellular ET-1 signaling in the adult mouse following focal demyelination of the SCWM. Neural stem cells (NSCs) in the SVZ upregulate ET-1 which binds to Ednrb receptors on OPCs to promote their proliferation. Reactive astrocytes in the SCWM lesion secrete high levels of ET-1, which indirectly activates Notch signaling in OPCs and blocks their differentiation. LV = lateral ventricle. (C) Proposed intracellular signaling pathways activated by ET-1 signaling in OPCs. ET-1 binding to the Ednrb receptor primarily activates the MAPK/Erk pathway, leading to CREB phosphorylation and transcriptional changes that promote proliferation and progenitor maintenance. Black arrows indicate well-established protein interactions in OPCs, while gray arrows indicate protein interactions that have been described in other cell types, but remain uncharacterized in OPCs. Asterisks denote proteins that still require confirmation of activation upon ET-1 signaling in OPCs.

Text mining of the figure suggests these Homo sapiens genes: EDNRB, GSX1, S100B, UST, EGFR
